Organism: Homo sapiens

Regulation collected from pathway and interaction resources:
- AR (Androgen receptor) regulates transcription of [this gene product] [HTRIdb; PMID 20610535]

Intercellular roles and location: intracellular

Target: GNB1L
Identifier: Q9BYB4
Protein name: Guanine nucleotide-binding protein subunit beta-like protein 1